Ccnq (MGI:MGI:1916359)
GO-CAM causal activity model. Organism: Mus musculus.

Annotated activities:
- Ccnq acts causally upstream of or within positive regulation of MAPK cascade [PMID 24218572]
- Ccnq has protein binding; input Cdk10 [PMID 24218572]
- Ccnq has protein kinase activator activity; input Cdk10 [PMID 24218572]